Pathway figure: Predicted model of the interplay between CO2 signalling and iron homoeostasis in C. albicans biofilms on silicone surfaces
Paper: CO2 enhances the formation, nutrient scavenging and drug resistance properties of C. albicans biofilms. Daniel R. Pentland, et al. NPJ Biofilms Microbiomes. 2021;7:67. PMC8361082, F10
Automatic matches of the figure's words to Homo sapiens gene names (unchecked): ATP8A2, PRKAR1A, PRKAR1B, PRKAR2A, PRKAR2B, PRKACA, PRKACB, PRKACG, MTG1, TPK1, NFYA, HAP1, NFYB, NFYC, ELP6

Caption: High environmental levels of CO2 drive biofilm formation via the Ras1-Cyr1-PKA pathway in the same way as previously shown for hyphal morphogenesis in planktonic cells. This is accompanied by an increase in iron-scavenging capability by biofilm-associated cells. Our data are consistent with a CO2-mediated activation of PKA via Cyr1 resulting in increased abundance and activity of Sef1 in an Ssn3-dependent manner (this process may also involve the inhibition of Sfu1). Subsequent increased expression of iron uptake genes thus enables more effective scavenging of environmental iron.
